Pathway figure: DDR pathway [, , ]: The DNA damage and response pathway: The figure depicts the causative agents and plausible DNA damage repair pathways
Paper: Time-dependent replicative senescence vs. disturbed flow-induced pre-mature aging in atherosclerosis. Abishai Dominic, et al. Redox Biol. 2020 Oct;37:101614. PMC7767754, F6
Possible Homo sapiens genes, matched automatically to the figure's text: SSB, PARG, H2AX, ATM, ATR, CDC25A

Caption: DDR pathway [, , ]: The DNA damage and response pathway: The figure depicts the causative agents and plausible DNA damage repair pathways. Depending on the type of insult, there are different types of DNA damage including mismatched nucleotide, damaged bases, bulk adduct binding, single strand and double strand break. This figure also describes the outcome of the different DNA damage repair pathway leading to cell cycle arrest, senescence, and apoptosis. PARP: Poly (ADP-ribose) polymerase (PARP); PARG: Poly (ADP-ribose) glycohydrolase; ARH3: ADP-ribosylhydrolase 3; NAD: Nicotinamide adenine dinucleotide; MRN: Mre11-Rad50-Nbs1; H2AX: H2A histone family member X; ATM: Ataxia Telangiectasia mutated; ATR: Ataxia Telangiectasia and Rad3-related; CHK1, CHK2: Checkpoint kinase 1 and 2; CDK: Cyclin-dependent kinases.
